Reaction: Pyruvate + 1D-1-Guanidino-3-amino-1,3-dideoxy-scyllo-inositol <-> L-Alanine + 1D-1-Guanidino-1-deoxy-3-dehydro-scyllo-inositol (SABIO-RK)